# Acidianus bottle-shaped virus DNA polymerase
KEGG ortholog K26617
Symbol: pol

[Functional classification]
* KEGG Orthology (KO) > Not Included in Pathway or Brite > Unclassified: genetic information processing > Viral proteins
